Biotransformation rule bt0291: Alkene -> Alkane (EAWAG-BBD)

Aerobic Likelihood: Unlikely
EAWAG-BBD Reaction(s):
- Carvone (CC(=C)C1CC=C(C)C(=O)C1) + 2H+ + 2e- => Dihydrocarvone (CC1CCC(CC1=O)C(C)=C); catalysed by carvone reductase (EC 1.3.-.-); reference: van der Werf MJ, Boot AM. Microbiology (2000) 146 ( Pt 5): 1129-41.
- 1-Chloro-2,2-bis(4'-chlorophenyl)ethylene (DDMU) (ClC=C(c1ccc(Cl)cc1)c1ccc(Cl)cc1) + 2H+ + 2e- => 1-Chloro-2,2-bis(4'-chlorophenyl)ethane (DDMS) (ClCC(c1ccc(Cl)cc1)c1ccc(Cl)cc1); catalysed by DDMS dehydrogenase (EC 1.3.-.-); reference: Wedemeyer G. Appl Microbiol (1967) 15(3): 569-74.
- Crotonoyl-CoA (C\C=C\C(=O)SCCNC(=O)CCNC(=O)[C@H](O)C(C)(C)COP(O)(=O)OP(O)(=O)OC[C@H]1O[C@H]([C@H](O)[C@@H]1OP(O)(O)=O)n1cnc2c(N)ncnc12) + flavoprotein => Butyryl-CoA (CCCC(=O)SCCNC(=O)CCNC(=O)C(O)C(C)(C)COP(O)(=O)OP(O)(=O)OCC1OC(C(O)C1OP(O)(O)=O)n1cnc2c(N)ncnc12) + reduced flavoprotein; catalysed by butyryl-CoA dehydrogenase (EC 1.3.8.1); reference: Djordjevic S, Pace CP, Stankovich MT, Kim JJ. Biochemistry (1995) 34(7): 2163-71.
- Methacrylate (CC(=C)C([O-])=O) + 2H+ + 2e- => Isobutyrate (CC(C)C([O-])=O); catalysed by methacrylate reductase (EC 1.3.-.-); reference: Gross R, Simon J, Kroger A. Arch Microbiol (2001) 176(4): 310-3.
- 5-Methylmaleylacetate (CC(C([O-])=O)C(=O)\C=C/C([O-])=O) + NAD(P)H + H+ => 2-Methyl-3-oxoadipate (CC(C([O-])=O)C(=O)CCC([O-])=O) + NAD(P)+; catalysed by maleylacetate reductase (EC 1.3.1.32); reference: Kaschabek SR, Reineke W. J Bacteriol (1995) 177(2): 320-5.
- 4-iso-Propenylphenol (CC(=C)c1ccc(O)cc1) + 2H+ + 2e- => 4-iso-Propylphenol (CC(C)c1ccc(O)cc1); catalysed by 4-iso-propenylphenol reductase (EC 1.3.-.-); reference: Gabriel FL, Cyris M, Giger W, Kohler HP. Chem Biodivers (2007) 4(9): 2123-37.
Comments:
Ring alkenes need at least one free hydrogen.
Enzymes whose known reactions match this rule in silico (enviLink):  (EC 1.1.1.-); dTDP-3,4-didehydro-2,6-dideoxy-alpha-D-glucose 3-reductase (EC 1.1.1.384); 4-iso-propenylphenol reductase (EC 1.3.-.-);  (EC 1.3.1.-); cobalt-precorrin-6A reductase (EC 1.3.1.106); (S)-8-oxocitronellyl enol synthase (EC 1.3.1.122); 7-dehydrocholesterol reductase (EC 1.3.1.21); 3-oxo-5alpha-steroid 4-dehydrogenase (NADP+) (EC 1.3.1.22); maleylacetate reductase (EC 1.3.1.32); trans-2-enoyl-CoA reductase (NADPH) (EC 1.3.1.38); Delta14-sterol reductase (EC 1.3.1.70); Delta24-sterol reductase (EC 1.3.1.72); 3,8-divinyl protochlorophyllide a 8-vinyl-reductase (NADPH) (EC 1.3.1.75); acyl-CoA dehydrogenase (NADP+) (EC 1.3.1.8); (+)-pulegone reductase (EC 1.3.1.81); (-)-isopiperitenone reductase (EC 1.3.1.82); very-long-chain enoyl-CoA reductase (EC 1.3.1.93); butyryl-CoA dehydrogenase (EC 1.3.8.1).